2-Acyl-sn-glycero-3-phosphoethanolamine (n-C18:0) (cpd15341) in ModelSEED biochemistry

formula C23H48NO7P, charge 0, mass 481.0

Synonyms: 2-Acyl-sn-glycero-3-phosphoethanolamine octadecanoyl

BiGG 2agpe180

Formed in:
- 2-Acyl-sn-glycero-3-phosphoethanolamine (n-C18:0) [outside] <=> 2-Acyl-sn-glycero-3-phosphoethanolamine (n-C18:0) [inside] (rxn07944)
- H2O + phosphatidylethanolamine dioctadecanoyl <=> H+ + ocdca + 2-Acyl-sn-glycero-3-phosphoethanolamine (n-C18:0) (rxn09135, EC 3.1.1.32)
Consumed in:
- ATP + ocdca + 2-Acyl-sn-glycero-3-phosphoethanolamine (n-C18:0) <=> PPi + AMP + phosphatidylethanolamine dioctadecanoyl (rxn07951, EC 2.3.1.40)
- 2-Acyl-sn-glycero-3-phosphoethanolamine (n-C18:0) + Phosphatidylglycerol dioctadecanoyl <=> Glycerophosphoethanolamine + acyl phosphatidylglycerol octadecanoyl (rxn08829)
- H2O + 2-Acyl-sn-glycero-3-phosphoethanolamine (n-C18:0) <=> H+ + Glycerophosphoethanolamine + ocdca (rxn08843, EC 3.1.1.5)